# Isogloboside Fuc(Gal)Gal-iGb4Cer (d18:0)

SwissLipids class SLM:000758282.
Synonyms: alpha-L-Fuc-(1->2)-[alpha-D-Gal-(1->3)]-beta-D-Gal-(1->3)-beta-D-GalNAc-(1->3)-alpha-D-Gal-(1->3)-beta-D-Gal-(1->4)-beta-D-Glc-(1<->1')-ceramide(d18:0)
Parent class: Isogloboside Fuc(Gal)Gal-iGb4Cer
Formula: C63H111N2O37R
SMILES: O([C@@H]1[C@H](O[C@@H](OC[C@@H]([C@@H](CCCCCCCCCCCCCCC)O)NC(*)=O)[C@@H]([C@H]1O)O)CO)[C@H]2[C@@H]([C@H]([C@H]([C@H](O2)CO)O)O[C@@H]3[C@@H]([C@H]([C@H]([C@H](O3)CO)O)O[C@H]4[C@@H]([C@H]([C@H]([C@H](O4)CO)O)O[C@H]5[C@@H]([C@H]([C@H]([C@H](O5)CO)O)O[C@@H]6[C@@H]([C@H]([C@H]([C@H](O6)CO)O)O)O)O[C@@H]7O[C@H]([C@H]([C@H]([C@@H]7O)O)O)C)NC(=O)C)O)O
ChEBI: CHEBI:141106
Lipid structures in the class: 85